Organism: Beijerinckia indica subsp. indica (strain ATCC 9039 / DSM 1715 / NCIMB 8712)

Sub-pathway: heme O from protoheme
Step 1 of 1: Protoheme IX farnesyltransferase, gene ctaB (Bind_0728), UniProt B2IGJ6, EC 2.5.1.141
  heme b + (2E,6E)-farnesyl diphosphate + H2O = Fe(II)-heme o + diphosphate [RHEA:28070]
  Location: Cell inner membrane; Multi-pass membrane protein
  Function: Converts heme B (protoheme IX) to heme O by substitution of the vinyl group on carbon 2 of heme B porphyrin ring with a hydroxyethyl farnesyl side group.
  Evidence for the pathway: by sequence model

Pathway: heme O biosynthesis (porphyrin-containing compound metabolism) in Beijerinckia indica subsp. indica (strain ATCC 9039 / DSM 1715 / NCIMB 8712).
